Organism: Homo sapiens

Ligands in cell-cell communication lists:
- RARRES2 (Retinoic acid receptor responder protein 2): listed by Baccin 2019 (via LIANA), CellChatDB (via LIANA), CellChatDB v2, CellPhoneDB (via LIANA), CellPhoneDB v5, CellTalkDB, Cellinker (via LIANA), ConnectomeDB2025, EMBRACE (via LIANA), Guide to Pharmacology (via LIANA), HPMR (via LIANA), ICELLNET v2, LIANA consensus, LRdb, NicheNet v1, NicheNet v2, OmniPath ligrecextra, Pavlicev 2017, Ramilowski 2015, Raredon 2019, connectomeDB2020, iTALK; CHEMERIN signalling; secreted signaling; Signaling by Retinoid acid; ligand-receptor; secreted ligand; literature supported; stimulation; RARRES; PMID 24671882, 18794339, 14675762, 18165312, 14530373, 14701797, 23396314, 27716822, 27742615, 25437209, 36881626, 38055679

Receptor: CMKLR1
Protein name: Chemerin-like receptor 1